Irinotecan (cpd16445) in ModelSEED biochemistry

formula C33H39N4O6, charge 1, mass 586.0; SMILES CCc1c2c(nc3ccc(OC(=O)N4CCC([NH+]5CCCCC5)CC4)cc13)-c1cc3c(c(=O)n1C2)COC(=O)[C@]3(O)CC; InChIKey UWKQSNNFCGGAFS-XIFFEERXSA-O

KEGG C16641; MetaCyc CPD-21277

Consumed in:
- Irinotecan => SN-38 (rxn11783, EC 3.1.1.1)
- Irinotecan => APC (rxn11784, EC 1.14.14.1)
- Irinotecan => NPC (rxn11785)
- H2O + Irinotecan <=> H+ + SN-38 + 1,4'-Bipiperidine-1'-carboxylic acid (rxn12028, EC 3.1.1.1)
- 2 O2 + 2 Reduced flavoprotein + Irinotecan <=> 2 H2O + 2 Oxidized flavoprotein + NPC + Glutaral (rxn12029, EC 1.14.14.1)